p58IPK and UPR-associated inflammatory signaling pathways
Role of p58IPK in Endoplasmic Reticulum Stress-associated Apoptosis and Inflammation. Evgenii Boriushkin, et al. J Ophthalmic Vis Res. 2014 Jan;9(1):134-143. PMC4074489, F4

p58IPK and UPR-associated inflammatory signaling pathways. During ER stress, activated IRE1 forms a complex with TRAF2 and activates IKK. Activated IKK leads to IκB degradation and subsequent activation of NF-κB, which transcribes pro-inflammatory genes. Furthermore, the IRE1-TRAF2 complex activates JNK and consequently activates other pro-inflammatory transcription factors. Activated PERK promotes NF-κB activation via translational attenuation of IκB. p58IPK attenuates the PERK/CHOP pathway through inhibition of PERK activity.

Candidate Homo sapiens genes, from OCR of the figure and alias matching: ATF6, TRAF2, EIF2A, ATF4
